cGAS: Bridging Immune Surveillance and Tumor Biology cGAS enhances the recognition of cytosolic DNA by promoting autophagy and interacting with STING, thereby facilitating immune responses while regulating intracellular metabolism and homeostasis
The cGAS-STING pathway: a dual regulator of immune response in cancer and therapeutic implications. Zhanghao Huang, et al. J Transl Med. 2025;23(NA). PMC12247247, F3

cGAS: Bridging Immune Surveillance and Tumor Biology cGAS enhances the recognition of cytosolic DNA by promoting autophagy and interacting with STING, thereby facilitating immune responses while regulating intracellular metabolism and homeostasis. As a key sensor, cGAS recognizes DNA damage within the cell and activates the cGAS-STING pathway, promoting antitumor immune responses while influencing the immune evasion mechanisms of tumor cells. Under oxidative stress conditions, cGAS identifies cytosolic DNA and activates the cGAS-STING signaling pathway, thereby enhancing antiviral and inflammatory responses, while also participating in apoptosis and the activation of inflammasomes, further influencing cellular senescence. cGAS serves as an intracellular DNA sensor that, through the activation of the cGAS-STING signaling pathway, promotes cellular senescence and chronic inflammation, impacting cell death mechanisms and contributing to the development of autoimmune and metabolic diseases. In the tumor microenvironment, cGAS activates the STING signaling pathway by recognizing DNA released from tumor cells, enhancing immune responses, promoting T-cell infiltration, and facilitating the formation of immune memory. However, its activation may also increase PD-L1 expression, promoting tumor immune evasion and progression. cGAS plays a pivotal role in antitumor immunity by activating the STING pathway to mobilize inflammatory and immune responses, while also enhancing cellular response to endogenous and exogenous threats through interactions with signaling pathways such as NF-κB and PERK. The activity of cGAS is influenced by various regulatory mechanisms, including acetylation and m6A modification, which enhance cGAS's ability to bind DNA and regulate its expression, thereby promoting antiviral and antitumor immune responses. cGAS plays a critical role in ferroptosis and cuproptosis by activating the cGAS-STING pathway, promoting the death of tumor cells and the polarization of macrophages, thereby enhancing antitumor immune responses and modifying the tumor microenvironment, which affects tumor progression. As a key immune surveillance factor, cGAS recognizes bacterial DNA in the gut microbiome and regulates inflammatory responses, while also enhancing antiviral immune responses through the cGAS-STING-IFN-I axis, with its activity influenced by the composition of the gut microbiome and its metabolites. In the tumor microenvironment, cGAS regulates immune responses through the cGAS-STING pathway, for example, by promoting the secretion of IL-6, impacting the immune evasion of tumor cells, while also enhancing the response to immunotherapy by regulating DNA damage responses and augmenting the functions of cytotoxic T cells. PERK: Protein Kinase R-Like Endoplasmic Reticulum Kinase

Text mining of the figure suggests these Homo sapiens genes: CD274, CGAS, STING1, IL6, EIF2AK3, NFKB1, GPM6A, METTL3, ADCY1, ADCY2, ADCY3, ADCY4, ADCY5, ADCY6, ADCY7, ADCY8, ADCY9, ADCY10, ACACA
